Reactions and enzymes of one metabolic pathway
1. S-adenosyl-L-methionine + iodide = S-adenosyl-L-homocysteine + methyl iodide
   enzyme: thiol S-methyltransferase (EC 2.1.1.9) [Homo sapiens TMT1A, TMT1B; Mus musculus Tmt1b; Arabidopsis thaliana HOL2, HOL3]; methyl halide transferase (EC 2.1.1.165)
   note: natural substrates
   ids: MetaCyc RXN-11241; BRENDA BR49560
2. S-adenosyl-L-methionine + bromide = S-adenosyl-L-homocysteine + bromomethane
   enzyme: thiol S-methyltransferase (EC 2.1.1.9) [Homo sapiens TMT1A, TMT1B; Mus musculus Tmt1b; Arabidopsis thaliana HOL2, HOL3]; methyl halide transferase (EC 2.1.1.165)
   note: This enzyme contributes to the methyl halide emissions from Arabidopsis.; natural substrates
   ids: MetaCyc RXN-11268; BRENDA BS390308
3. S-adenosyl-L-methionine + chloride = S-adenosyl-L-homocysteine + chloromethane
   enzyme: methyl halide transferase (EC 2.1.1.165); thiol S-methyltransferase (EC 2.1.1.9) [Homo sapiens TMT1A, TMT1B; Mus musculus Tmt1b; Arabidopsis thaliana HOL2, HOL3]
   note: This enzyme contributes to the methyl halide emissions from Arabidopsis.; natural substrates
   ids: MetaCyc RXN-11267; BRENDA BS390309
Gene names in square brackets are Swiss-Prot proteins with that EC number.

Pathway: methylhalides biosynthesis (plants) (MetaCyc pathway; reactions matched in BKMS-react)